Organism: Homo sapiens
Assembly: Heterotetramer

Components:
RBX1 (E3 ubiquitin-protein ligase RBX1, UniProt P62877), 1 copy
SKP1 (S-phase kinase-associated protein 1, UniProt P63208), 1 copy
CUL1 (Cullin-1, UniProt Q13616), 1 copy
FBXO17 (F-box only protein 17, UniProt Q96EF6), 1 copy

EC: 2.3.2.32
PDB structures: 1LDJ
Evidence: biological system reconstruction evidence based on inference from background scientific knowledge used in manual assertion (ECO:0005547)
References: PMID 31646557, PMID 34445249, PMID 15520277

Complex: SCF E3 ubiquitin ligase complex, FBXO17 variant
Complex Portal accession: CPX-7927
Also called: SCF-FBXO17 complex; CRL1-FBXO17 complex; SCF-FBX17 complex

E3 ubiquitin ligase which catalyzes the transfer of ubiquitin from an E2 enzyme to a substrate bound to a substrate receptor by promoting the formation of an isopeptide bond between the Ub carboxy-terminus and specific lysine side chains on the substrate. SCF-FBXO17 target proteins include the constitutively active protein kinase GSK3B (P49841) thus regulating WNT/CTNNB1 signaling.

Properties: The cullin protein (CUL1) acts as an assembly factor that provides a scaffold for assembly of a RING box-domain protein (RBX1), the adaptor protein (SKP1) and a substrate receptor. CUL1 consists of an N-terminal helical region that adopts a long stalk-like structure and binds the SKP1-F box protein, and a C-terminal globular domain that binds RBX1. CUL1 binds the SKP1-F box protein complex through the N-terminal portion of its first cullin repeat interacting with both SKP1 and the F-box motif

Gene Ontology: SCF ubiquitin ligase complex (GO:0019005); SCF-dependent proteasomal ubiquitin-dependent protein catabolic process (GO:0031146); ubiquitin binding (GO:0043130); ubiquitin protein ligase activity (GO:0061630)